Glycoprotein-L-serine-or-L-threonine (cpd36555) in ModelSEED biochemistry

formula C3H5NO2R3, charge 1; SMILES *[NH2+][C@H](C(*)=O)C(*)O

Synonyms: a [protein with EGF-like domain]-(L-serine/L-threonine); a [protein with EGF-like domain]-Ser/Thr

MetaCyc EGF-Domain-Protein-L-Ser-Thr, Glycoprotein-L-serine-or-L-threonine

Formed in:
- H2O + D-Glc-NAc--Glycoproteins <=> N-acetyl-alpha-D-glucosamine + Glycoprotein-L-serine-or-L-threonine (rxn40663, EC 3.2.1.169)
- H2O + Core1 <=> beta-D-Galactopyranosyl-(1->3)-N-acetyl-D-galactosamine + Glycoprotein-L-serine-or-L-threonine (rxn41292, EC 3.2.1.97)
Consumed in:
- UDP-N-acetylglucosamine + Glycoprotein-L-serine-or-L-threonine <=> UDP + H+ + D-Glc-NAc--Glycoproteins (rxn45440)
- UDP-GalNAc + Glycoprotein-L-serine-or-L-threonine <=> UDP + H+ + D-Gal-NAc--Glycoproteins (rxn46860, EC 2.4.1.41)
- GDP-beta-L-fucose + Glycoprotein-L-serine-or-L-threonine <=> GDP + H+ + a [protein with EGF-like domain]-3-O-alpha-L-fucosy-(L-serine/L-threonine) (rxn58995)